Pathway figure: A synthetic genetic system to record cell-cell contacts and manipulate interacting cells
Paper: Monitoring cell-cell contacts in vivo in transgenic animals. Ting-Hao Huang, et al. Development. 2016 Nov 1;143(21):4073-4084. PMC5117150, Fig. 1
Candidate Homo sapiens genes, from OCR of the figure and alias matching: TTN, NOTCH4, TCEA1, ACADS, NOTCH3, NOTCH2, NOTCH1, CD19, EGF

Caption: A synthetic genetic system to record cell-cell contacts and manipulate interacting cells. (A) Molecular mechanism of Delta/Notch signaling. Upon ligand (Delta) binding, the NRR domain of the Notch receptor is partially unfolded, exposing the S2 site. Thereafter, it is sequentially cleaved, first in NRR (S2 site) and then in the TMD (S3 site). After TMD cleavage, the ICD moves into the nucleus and activates transcription. (B) Diagram depicting the domains of Notch and the engineered receptor, SNTGV. (C) SNTGV activation uses the molecular mechanism of the Delta/Notch signaling pathway. Upon CD19 binding, SNTGV is cleaved both in the NRR and TMD, and Gal4VP16 moves into the nucleus of the receiver cell to activate transcription of UAS-dependent genes, such as GFP in this example.
